Organism: Burkholderia pseudomallei (strain K96243)

Member: Phosphomethylpyrimidine synthase, gene thiC (BPSL1290), UniProt Q63VF5, EC 4.1.99.17
  5-amino-1-(5-phospho-beta-D-ribosyl)imidazole + S-adenosyl-L-methionine = 4-amino-2-methyl-5-(phosphooxymethyl)pyrimidine + CO + 5'-deoxyadenosine + formate + L-methionine + 3 H(+) [RHEA:24840]
  Cofactors: [4Fe-4S] cluster
  Evidence for the pathway: by sequence model
Member: Thiazole synthase, gene thiG (BPSL3152), UniProt Q63Q73, EC 2.8.1.10
  [ThiS sulfur-carrier protein]-C-terminal-Gly-aminoethanethioate + 2-iminoacetate + 1-deoxy-D-xylulose 5-phosphate = [ThiS sulfur-carrier protein]-C-terminal Gly-Gly + 2-[(2R,5Z)-2-carboxy-4-methylthiazol-5(2H)-ylidene]ethyl phosphate + 2 H2O + H(+) [RHEA:26297]
  Location: Cytoplasm
  Evidence for the pathway: by sequence model

Sub-pathway: 4-methyl-5-(2-phosphoethyl)-thiazole from 5-(2-hydroxyethyl)-4-methylthiazole
Step 1 of 1: Hydroxyethylthiazole kinase, gene thiM (BPSS1135), UniProt Q63L73, EC 2.7.1.50
  5-(2-hydroxyethyl)-4-methylthiazole + ATP = 4-methyl-5-(2-phosphooxyethyl)-thiazole + ADP + H(+) [RHEA:24212]
  Cofactors: Mg(2+)
  Evidence for the pathway: by sequence model

Pathway: thiamine diphosphate biosynthesis (cofactor biosynthesis) in Burkholderia pseudomallei (strain K96243).
